Reaction: CP-65207 (MNXM167475) + H2O (WATER) = Substituted beta-amino acid (MNXM740674)
Not balanced or not checked.
Compounds:
- CP-65207 (MNXM167475; sabiorkM:25077)
- H2O (WATER; mnx:WATER), H2O, charge 0, SMILES [H]O[H]
- Substituted beta-amino acid (MNXM740674; sabiorkM:6865)

The same reaction in each source database:
- SABIO-RK: H2O + CP-65207 = Substituted beta-amino acid

Names: beta-lactamase
EC numbers: 3.5.2.6 (beta-lactamase)
Source identifiers: SABIO-RK 10246
MetaNetX MNXR129554
